# Phosphoglycerate kinase (gene PGK, UniProt A7I1G1, HMDBP13043)

Organism: Campylobacter hominis ATCC BAA-381
EC: 2.7.2.3
Domains: PGK (PF00162)

## Pathways
Biosynthesis of amino acids (map01230); Biosynthesis of secondary metabolites (map01110); Carbon metabolism (map01200); glycolysis; Glycolysis / Gluconeogenesis (map00010); Microbial metabolism in diverse environments (map01120)

## Gene Ontology
Biological process: glycolysis
Cellular component: cytoplasm
Molecular function: ATP binding; phosphoglycerate kinase activity